Glucobrassicanapin (cpd05315) in ModelSEED biochemistry

formula C12H20NO9S2, charge -1, mass 386.0; SMILES C=CCCC/C(=N/OS(=O)(=O)[O-])S[C@@H]1O[C@H](CO)[C@@H](O)[C@H](O)[C@H]1O; InChIKey XMJFVIGTHMOGNZ-AHMUMSBHSA-M

Synonyms: 4-Pentenyl glucosinolate; 4-pentenyl-glucosinolate; 4-pentenylglucosinolate

KEGG C08403; MetaCyc CPDQT-422

Formed in:
- Glucoalyssin <=> Glucobrassicanapin (rxn27068)
- O2 + Glucoalyssin => H+ + Glucobrassicanapin + methanesulfonate (rxn42263)